RHEA:11920: 4a-hydroxytetrahydrobiopterin dehydratase (part 1 of 2)

Enzyme classification: EC 4.2.1.96, 4a-hydroxytetrahydrobiopterin dehydratase
Equation: (4aS,6R)-4a-hydroxy-L-erythro-5,6,7,8-tetrahydrobiopterin = (6R)-L-erythro-6,7-dihydrobiopterin + H2O
Left side:
- (4aS,6R)-4a-hydroxy-L-erythro-5,6,7,8-tetrahydrobiopterin [4a-hydroxy-L-erythro-5,6,7,8-tetrahydrobiopterin]: CHEBI:15642; formula C9H15N5O4, charge 0; SMILES C[C@H](O)[C@H](O)[C@H]1CNC2=NC(N)=NC(=O)[C@]2(O)N1
Right side:
- (6R)-L-erythro-6,7-dihydrobiopterin: CHEBI:43120; formula C9H13N5O3, charge 0; SMILES C[C@H](O)[C@H](O)[C@H]1CNC2=NC(N)=NC(=O)C2=N1
- H2O [water]: CHEBI:15377; formula H2O, charge 0; SMILES O
Reaction SMILES (left to right): C[C@H](O)[C@H](O)[C@H]1CNC2=NC(N)=NC(=O)[C@]2(O)N1>>C[C@H](O)[C@H](O)[C@H]1CNC2=NC(N)=NC(=O)C2=N1.[H]O[H]
Status: approved, chemically balanced.
Gene Ontology function: GO:0008124 4-alpha-hydroxytetrahydrobiopterin dehydratase activity
Cross-references: Reactome R-HSA-71146.5; MetaCyc RXN-7908; KEGG R04734

Enzymes curated in Swiss-Prot (258 proteins, 252 organisms):
- Drosophila melanogaster (Fruit fly): Pcd, Pterin-4-alpha-carbinolamine dehydratase (O76454; experimental; PMID:9774744)
- Mus musculus (Mouse): Pcbd1, Pterin-4-alpha-carbinolamine dehydratase (P61458; by similarity); Pcbd2, Pterin-4-alpha-carbinolamine dehydratase 2 (Q9CZL5; experimental; PMID:15182178)
- Rattus norvegicus (Rat): Pcbd1, Pterin-4-alpha-carbinolamine dehydratase (P61459; experimental; PMID:1465414, PMID:8444860, PMID:8618906)
- Acidiphilium cryptum (strain JF-5): Acry_0770, Putative pterin-4-alpha-carbinolamine dehydratase (A5FWK8; by sequence model)
- Acidobacterium capsulatum (strain ATCC 51196 / DSM 11244 / BCRC 80197 / JCM 7670 / NBRC 15755 / NCIMB 13165 / 161): ACP_1052, Putative pterin-4-alpha-carbinolamine dehydratase (C1F425; by sequence model)
- Aeromonas hydrophila subsp. hydrophila (strain ATCC 7966 / DSM 30187 / BCRC 13018 / CCUG 14551 / JCM 1027 / KCTC 2358 / NCIMB 9240 / NCTC 8049): AHA_1884, Putative pterin-4-alpha-carbinolamine dehydratase (A0KJG4; by sequence model)
- Aeromonas salmonicida (strain A449): ASA_2419, Putative pterin-4-alpha-carbinolamine dehydratase (A4SNJ1; by sequence model)
- Afipia carboxidovorans (strain ATCC 49405 / DSM 1227 / KCTC 32145 / OM5) (Oligotropha carboxidovorans): OCAR_4303, Putative pterin-4-alpha-carbinolamine dehydratase (B6JAT9; by sequence model)
- Agrobacterium fabrum (strain C58 / ATCC 33970) (Agrobacterium tumefaciens (strain C58)): Atu2676, Putative pterin-4-alpha-carbinolamine dehydratase (Q8UC22; by sequence model)
- Alkaliphilus metalliredigens (strain QYMF): Amet_4266, Putative pterin-4-alpha-carbinolamine dehydratase (A6TVX6; by sequence model)
- Alteromonas mediterranea (strain DSM 17117 / CIP 110805 / LMG 28347 / Deep ecotype): MADE_1008895, Putative pterin-4-alpha-carbinolamine dehydratase (B4RXT2; by sequence model)
- Aquifex aeolicus (strain VF5): aq_049, Putative pterin-4-alpha-carbinolamine dehydratase (O66462)
- Arabidopsis thaliana (Mouse-ear cress): PDL2, Pterin-4-alpha-carbinolamine dehydratase 2, mitochondrial (Q6QJ72; curator inference; PMID:18245455); ATP1, Probable pterin-4-alpha-carbinolamine dehydratase, chloroplastic (Q9LU63; curator inference)
- Aromatoleum aromaticum (strain DSM 19018 / LMG 30748 / EbN1) (Azoarcus sp. (strain EbN1)): AZOSEA00820, Putative pterin-4-alpha-carbinolamine dehydratase (Q5P905; by sequence model)
- Azoarcus olearius: azo2296, Putative pterin-4-alpha-carbinolamine dehydratase (A1K7V8; by sequence model)
- Azotobacter vinelandii (strain DJ / ATCC BAA-1303): Avin_34660, Putative pterin-4-alpha-carbinolamine dehydratase (C1DQH9; by sequence model)
- Bdellovibrio bacteriovorus (strain ATCC 15356 / DSM 50701 / NCIMB 9529 / HD100): Bd0889, Putative pterin-4-alpha-carbinolamine dehydratase (P61732; by sequence model)
- Bordetella avium (strain 197N): BAV0690, Putative pterin-4-alpha-carbinolamine dehydratase (Q2KXB6; by sequence model)
- Bordetella bronchiseptica (strain ATCC BAA-588 / NCTC 13252 / RB50) (Alcaligenes bronchisepticus): BB4106, Putative pterin-4-alpha-carbinolamine dehydratase (Q7WG14; by sequence model)
- Bordetella parapertussis (strain 12822 / ATCC BAA-587 / NCTC 13253): BPP3671, Putative pterin-4-alpha-carbinolamine dehydratase (Q7W4J0; by sequence model)
- Bordetella pertussis (strain Tohama I / ATCC BAA-589 / NCTC 13251): BP3325, Putative pterin-4-alpha-carbinolamine dehydratase (Q7VU17; by sequence model)
- Bos taurus (Bovine): PCBD1, Pterin-4-alpha-carbinolamine dehydratase (Q3ZBD3; by similarity)
- Bradyrhizobium diazoefficiens (strain JCM 10833 / BCRC 13528 / IAM 13628 / NBRC 14792 / USDA 110): bll0532, Putative pterin-4-alpha-carbinolamine dehydratase (Q89WZ6; by sequence model)
- Bradyrhizobium sp. (strain BTAi1 / ATCC BAA-1182): BBta_0248, Putative pterin-4-alpha-carbinolamine dehydratase (A5E8P9; by sequence model)
- Bradyrhizobium sp. (strain ORS 278): BRADO0254, Putative pterin-4-alpha-carbinolamine dehydratase (A4YJY8; by sequence model)
- Brucella abortus (strain 2308): BAB1_0077, Putative pterin-4-alpha-carbinolamine dehydratase (Q2YNV0; by sequence model)
- Brucella abortus (strain S19): BAbS19_I00730, Putative pterin-4-alpha-carbinolamine dehydratase (B2S7X9; by sequence model)
- Brucella abortus biovar 1 (strain 9-941): BruAb1_0080, Putative pterin-4-alpha-carbinolamine dehydratase (Q57FT6; by sequence model)
- Brucella anthropi (strain ATCC 49188 / DSM 6882 / CCUG 24695 / JCM 21032 / LMG 3331 / NBRC 15819 / NCTC 12168 / Alc 37) (Ochrobactrum anthropi): Oant_0094, Putative pterin-4-alpha-carbinolamine dehydratase (A6WV21; by sequence model)
- Brucella canis (strain ATCC 23365 / NCTC 10854 / RM-666): BCAN_A0083, Putative pterin-4-alpha-carbinolamine dehydratase (A9M6T4; by sequence model)
- Brucella melitensis biotype 1 (strain ATCC 23456 / CCUG 17765 / NCTC 10094 / 16M): phhB, Putative pterin-4-alpha-carbinolamine dehydratase (P65722; by sequence model)
- Brucella melitensis biotype 2 (strain ATCC 23457): BMEA_A0085, Putative pterin-4-alpha-carbinolamine dehydratase (C0RGE2; by sequence model)
- Brucella ovis (strain ATCC 25840 / 63/290 / NCTC 10512): BOV_0080, Putative pterin-4-alpha-carbinolamine dehydratase (A5VN26; by sequence model)
- Brucella suis (strain ATCC 23445 / NCTC 10510): BSUIS_A0085, Putative pterin-4-alpha-carbinolamine dehydratase (B0CIJ4; by sequence model)
- Brucella suis biovar 1 (strain 1330): phhB, Putative pterin-4-alpha-carbinolamine dehydratase (P65723; by sequence model)
- Burkholderia ambifaria (strain ATCC BAA-244 / DSM 16087 / CCUG 44356 / LMG 19182 / AMMD) (Burkholderia cepacia (strain AMMD)): Bamb_0068, Putative pterin-4-alpha-carbinolamine dehydratase (Q0BJP4; by sequence model)
- Burkholderia ambifaria (strain MC40-6): BamMC406_0076, Putative pterin-4-alpha-carbinolamine dehydratase (B1YQ64; by sequence model)
- Burkholderia cenocepacia (strain ATCC BAA-245 / DSM 16553 / LMG 16656 / NCTC 13227 / J2315 / CF5610) (Burkholderia cepacia (strain J2315)): BceJ2315_00090, Putative pterin-4-alpha-carbinolamine dehydratase (B4E566; by sequence model)
- Burkholderia cenocepacia (strain HI2424): Bcen2424_0077, Putative pterin-4-alpha-carbinolamine dehydratase (A0K2V4; by sequence model)
- Burkholderia lata (strain ATCC 17760 / DSM 23089 / LMG 22485 / NCIMB 9086 / R18194 / 383): Bcep18194_A3258, Putative pterin-4-alpha-carbinolamine dehydratase (Q39L06; by sequence model)
- Burkholderia mallei (strain ATCC 23344): BMA2926, Putative pterin-4-alpha-carbinolamine dehydratase (Q62FU4; by sequence model)
- Burkholderia multivorans (strain ATCC 17616 / 249): Bmul_0077, Putative pterin-4-alpha-carbinolamine dehydratase (A9AJD5; by sequence model)
- Burkholderia orbicola (strain MC0-3): Bcenmc03_0095, Putative pterin-4-alpha-carbinolamine dehydratase (B1K1I7; by sequence model)
- Burkholderia pseudomallei (strain 1710b): BURPS1710b_0207, Putative pterin-4-alpha-carbinolamine dehydratase (Q3JXT0; by sequence model)
- Burkholderia pseudomallei (strain K96243): BPSL3425, Putative pterin-4-alpha-carbinolamine dehydratase (Q63PF1; by sequence model)
- Burkholderia vietnamiensis (strain G4 / LMG 22486) (Burkholderia cepacia (strain R1808)): Bcep1808_0087, Putative pterin-4-alpha-carbinolamine dehydratase (A4JA07; by sequence model)
- Caenorhabditis elegans: pcbd-1, Putative pterin-4-alpha-carbinolamine dehydratase (Q9TZH6)
- Caulobacter sp. (strain K31): Caul_4648, Putative pterin-4-alpha-carbinolamine dehydratase (B0T207; by sequence model)
- Caulobacter vibrioides (strain ATCC 19089 / CIP 103742 / CB 15) (Caulobacter crescentus): CC_0245, Putative pterin-4-alpha-carbinolamine dehydratase (Q9ABI2)
- Caulobacter vibrioides (strain NA1000 / CB15N) (Caulobacter crescentus): CCNA_00245, Putative pterin-4-alpha-carbinolamine dehydratase (B8GYB5; by sequence model)
- Cereibacter sphaeroides (strain ATCC 17023 / DSM 158 / JCM 6121 / CCUG 31486 / LMG 2827 / NBRC 12203 / NCIMB 8253 / ATH 2.4.1.) (Rhodobacter sphaeroides): RHOS4_25120, Putative pterin-4-alpha-carbinolamine dehydratase (Q3IZF4; by sequence model)
- Chelativorans sp. (strain BNC1): Meso_3347, Putative pterin-4-alpha-carbinolamine dehydratase (Q11D07; by sequence model)
- Chlorobaculum parvum (strain DSM 263 / NCIMB 8327) (Chlorobium vibrioforme subsp. thiosulfatophilum): Cpar_1693, Putative pterin-4-alpha-carbinolamine dehydratase (B3QQ83; by sequence model)
- Chlorobaculum tepidum (strain ATCC 49652 / DSM 12025 / NBRC 103806 / TLS) (Chlorobium tepidum): CT0342, Putative pterin-4-alpha-carbinolamine dehydratase (Q8KFI4; by sequence model)
- Chlorobium limicola (strain DSM 245 / NBRC 103803 / 6330): Clim_1125, Putative pterin-4-alpha-carbinolamine dehydratase (B3ECB9; by sequence model)
- Chlorobium luteolum (strain DSM 273 / BCRC 81028 / 2530) (Pelodictyon luteolum): Plut_0106, Putative pterin-4-alpha-carbinolamine dehydratase (Q3B6N5; by sequence model)
- Chloroflexus aggregans (strain MD-66 / DSM 9485): Cagg_0395, Putative pterin-4-alpha-carbinolamine dehydratase (B8G3F7; by sequence model)
- Chloroflexus aurantiacus (strain ATCC 29364 / DSM 637 / Y-400-fl): Chy400_3417, Putative pterin-4-alpha-carbinolamine dehydratase (B9LCC8; by sequence model)
- Chloroflexus aurantiacus (strain ATCC 29366 / DSM 635 / J-10-fl): Caur_3165, Putative pterin-4-alpha-carbinolamine dehydratase (A9WI69; by sequence model)
- Christiangramia forsetii (strain DSM 17595 / CGMCC 1.15422 / KT0803) (Gramella forsetii): GFO_1496, Putative pterin-4-alpha-carbinolamine dehydratase (A0M1H4; by sequence model)
- Chromobacterium violaceum (strain ATCC 12472 / DSM 30191 / JCM 1249 / CCUG 213 / NBRC 12614 / NCIMB 9131 / NCTC 9757 / MK): CV_2366, Putative pterin-4-alpha-carbinolamine dehydratase (Q7NVH7; by sequence model)
- Chromohalobacter israelensis (strain ATCC BAA-138 / DSM 3043 / CIP 106854 / NCIMB 13768 / 1H11) (Chromohalobacter salexigens): Csal_1321, Putative pterin-4-alpha-carbinolamine dehydratase (Q1QXY2; by sequence model)
- Colwellia psychrerythraea (strain 34H / ATCC BAA-681) (Vibrio psychroerythus): CPS_3765, Putative pterin-4-alpha-carbinolamine dehydratase (Q47XN8; by sequence model)
- Cupriavidus pinatubonensis (strain JMP 134 / LMG 1197) (Cupriavidus necator (strain JMP 134)): Reut_A3388, Putative pterin-4-alpha-carbinolamine dehydratase 2 (Q46VT8; by sequence model); Reut_A0417, Putative pterin-4-alpha-carbinolamine dehydratase 1 (Q475Y4; by sequence model)
- Cyanothece sp. (strain PCC 7425 / ATCC 29141): Cyan7425_2038, Putative pterin-4-alpha-carbinolamine dehydratase (B8HU56; by sequence model)
- Cytophaga hutchinsonii (strain ATCC 33406 / DSM 1761 / CIP 103989 / NBRC 15051 / NCIMB 9469 / D465): CHU_3388, Putative pterin-4-alpha-carbinolamine dehydratase (Q11PN9; by sequence model)
- Dechloromonas aromatica (strain RCB): Daro_0453, Putative pterin-4-alpha-carbinolamine dehydratase (Q47IX1; by sequence model)
- Dictyostelium discoideum (Social amoeba): pcbd, Pterin-4-alpha-carbinolamine dehydratase (Q54RY8)
- Dinoroseobacter shibae (strain DSM 16493 / NCIMB 14021 / DFL 12): Dshi_0134, Putative pterin-4-alpha-carbinolamine dehydratase (A8LKP0; by sequence model)
- Drosophila virilis (Fruit fly): Pcd, Pterin-4-alpha-carbinolamine dehydratase (P58249)
- Gallus gallus (Chicken): PCBD1, Pterin-4-alpha-carbinolamine dehydratase (O73930; by similarity); PCBD2, Pterin-4-alpha-carbinolamine dehydratase 2 (Q9DG45)
- Gillisella ampelina (strain ATCC BAA-846 / DSM 112012 / S4) (Agrobacterium vitis): Avi_4174, Putative pterin-4-alpha-carbinolamine dehydratase (B9JUA0; by sequence model)
- Gloeobacter violaceus (strain ATCC 29082 / PCC 7421): gsl1645, Putative pterin-4-alpha-carbinolamine dehydratase 2 (Q7NK35); gll0926, Putative pterin-4-alpha-carbinolamine dehydratase 1 (Q7NM43)
- Hahella chejuensis (strain KCTC 2396): HCH_04986, Putative pterin-4-alpha-carbinolamine dehydratase (Q2SCE8; by sequence model)
- Haloarcula marismortui (strain ATCC 43049 / DSM 3752 / JCM 8966 / VKM B-1809) (Halobacterium marismortui): rrnAC1707, Putative pterin-4-alpha-carbinolamine dehydratase (Q5V1I9; by sequence model)
- Halobacterium salinarum (strain ATCC 29341 / DSM 671 / R1): OE_3495R, Putative pterin-4-alpha-carbinolamine dehydratase (B0R6B9; by sequence model)
- Halobacterium salinarum (strain ATCC 700922 / JCM 11081 / NRC-1) (Halobacterium halobium): VNG_1773G, Putative pterin-4-alpha-carbinolamine dehydratase (Q9HP73)
- Halorhodospira halophila (strain DSM 244 / SL1) (Ectothiorhodospira halophila (strain DSM 244 / SL1)): Hhal_1266, Putative pterin-4-alpha-carbinolamine dehydratase (A1WWH9; by sequence model)
- Halorubrum lacusprofundi (strain ATCC 49239 / DSM 5036 / JCM 8891 / ACAM 34): Hlac_1646, Putative pterin-4-alpha-carbinolamine dehydratase (B9LPE3; by sequence model)
- Herpetosiphon aurantiacus (strain ATCC 23779 / DSM 785 / 114-95): Haur_2248, Putative pterin-4-alpha-carbinolamine dehydratase (A9AXS2; by sequence model)
- Homo sapiens (Human): PCBD1, Pterin-4-alpha-carbinolamine dehydratase (P61457; by similarity); PCBD2, Pterin-4-alpha-carbinolamine dehydratase 2 (Q9H0N5; by similarity)
- Hydrogenovibrio crunogenus (strain DSM 25203 / XCL-2) (Thiomicrospira crunogena): Tcr_0631, Putative pterin-4-alpha-carbinolamine dehydratase (Q31HZ6; by sequence model)
- Hypsibius exemplaris (Freshwater tardigrade): Pcd, Probable pterin-4-alpha-carbinolamine dehydratase (P0C8L6; by similarity)
- Idiomarina loihiensis (strain ATCC BAA-735 / DSM 15497 / L2-TR): IL0724, Putative pterin-4-alpha-carbinolamine dehydratase (Q5QU19; by sequence model)
- Jannaschia sp. (strain CCS1): Jann_0438, Putative pterin-4-alpha-carbinolamine dehydratase (Q28VA7; by sequence model)
- Koribacter versatilis (strain Ellin345): Acid345_2331, Putative pterin-4-alpha-carbinolamine dehydratase (Q1IP68; by sequence model)
- Legionella pneumophila (strain Corby): LPC_1482, Putative pterin-4-alpha-carbinolamine dehydratase (A5IDI1; by sequence model)
- Legionella pneumophila (strain Lens): lpl1975, Putative pterin-4-alpha-carbinolamine dehydratase (Q5WV42; by sequence model)
- Legionella pneumophila (strain Paris): lpp1980, Putative pterin-4-alpha-carbinolamine dehydratase (Q5X3Q4; by sequence model)
- Legionella pneumophila subsp. pneumophila (strain Philadelphia 1 / ATCC 33152 / DSM 7513): lpg1999, Putative pterin-4-alpha-carbinolamine dehydratase (Q5ZU09; by sequence model)
- Marinobacter nauticus (strain ATCC 700491 / DSM 11845 / VT8) (Marinobacter aquaeolei): Maqu_0976, Putative pterin-4-alpha-carbinolamine dehydratase (A1TZA3; by sequence model)
- Marinomonas sp. (strain MWYL1): Mmwyl1_0423, Putative pterin-4-alpha-carbinolamine dehydratase (A6VSD2; by sequence model)
- Mesorhizobium japonicum (strain LMG 29417 / CECT 9101 / MAFF 303099) (Mesorhizobium loti (strain MAFF 303099)): mlr4350, Putative pterin-4-alpha-carbinolamine dehydratase (Q98E92)
- Metallosphaera sedula (strain ATCC 51363 / DSM 5348 / JCM 9185 / NBRC 15509 / TH2): Msed_0700, Putative pterin-4-alpha-carbinolamine dehydratase (A4YEM3; by sequence model)
- Methylococcus capsulatus (strain ATCC 33009 / NCIMB 11132 / Bath): MCA0497, Putative pterin-4-alpha-carbinolamine dehydratase (Q60BH8; by sequence model)
- Microcystis aeruginosa (strain NIES-843 / IAM M-2473): MAE_39970, Putative pterin-4-alpha-carbinolamine dehydratase (B0JQV0; by sequence model)
- Mycobacterium avium (strain 104): MAV_1299, Putative pterin-4-alpha-carbinolamine dehydratase (A0QCA6; by sequence model)
- Mycobacterium bovis (strain ATCC BAA-935 / AF2122/97): BQ2027_MB1191C, Putative pterin-4-alpha-carbinolamine dehydratase (P0A5S3)
- Mycobacterium bovis (strain BCG / Pasteur 1173P2): BCG_1221c, Putative pterin-4-alpha-carbinolamine dehydratase (A1KHV0; by sequence model)
- Mycobacterium bovis (strain BCG / Tokyo 172 / ATCC 35737 / TMC 1019): JTY_1194, Putative pterin-4-alpha-carbinolamine dehydratase (C1AMF4; by sequence model)
- Mycobacterium leprae (strain Br4923): MLBr01503.1, Putative pterin-4-alpha-carbinolamine dehydratase (B8ZRQ6; by sequence model)
- Mycobacterium leprae (strain TN): ML1503.1, Putative pterin-4-alpha-carbinolamine dehydratase (Q9CBX1)
- Mycobacterium sp. (strain JLS): Mjls_4273, Putative pterin-4-alpha-carbinolamine dehydratase (A3Q4G7; by sequence model)
- Mycobacterium sp. (strain KMS): Mkms_4119, Putative pterin-4-alpha-carbinolamine dehydratase (A1UKF3; by sequence model)
- Mycobacterium sp. (strain MCS): Mmcs_4044, Putative pterin-4-alpha-carbinolamine dehydratase (Q1B4N5; by sequence model)
- Mycobacterium tuberculosis (strain ATCC 25177 / H37Ra): MRA_1170, Putative pterin-4-alpha-carbinolamine dehydratase (A5U1K8; by sequence model)
- Mycobacterium tuberculosis (strain ATCC 25618 / H37Rv): Rv1159A, Putative pterin-4-alpha-carbinolamine dehydratase (P9WI93)
- Mycobacterium tuberculosis (strain CDC 1551 / Oshkosh): MT1196, Putative pterin-4-alpha-carbinolamine dehydratase (P9WI92)
- Mycobacteroides abscessus (strain ATCC 19977 / DSM 44196 / CCUG 20993 / CIP 104536 / JCM 13569 / NCTC 13031 / TMC 1543 / L948) (Mycobacterium abscessus): MAB_1307c, Putative pterin-4-alpha-carbinolamine dehydratase (B1MLG8; by sequence model)
- Mycolicibacterium paratuberculosis (strain ATCC BAA-968 / K-10) (Mycobacterium paratuberculosis): MAP_2623, Putative pterin-4-alpha-carbinolamine dehydratase (P61733; by sequence model)
- Mycolicibacterium smegmatis (strain ATCC 700084 / mc(2)155) (Mycobacterium smegmatis): MSMEG_5150, Putative pterin-4-alpha-carbinolamine dehydratase (A0R2K7; by sequence model)
- Mycolicibacterium vanbaalenii (strain DSM 7251 / JCM 13017 / BCRC 16820 / KCTC 9966 / NRRL B-24157 / PYR-1) (Mycobacterium vanbaalenii): Mvan_4549, Putative pterin-4-alpha-carbinolamine dehydratase (A1TDS4; by sequence model)
- Natronomonas pharaonis (strain ATCC 35678 / DSM 2160 / CIP 103997 / JCM 8858 / NBRC 14720 / NCIMB 2260 / Gabara) (Halobacterium pharaonis): NP_1766A, Putative pterin-4-alpha-carbinolamine dehydratase (Q3ISB3; by sequence model)
- Nitrobacter hamburgensis (strain DSM 10229 / NCIMB 13809 / X14): Nham_3629, Putative pterin-4-alpha-carbinolamine dehydratase (Q1QHE0; by sequence model)
- Nitrobacter winogradskyi (strain ATCC 25391 / DSM 10237 / CIP 104748 / NCIMB 11846 / Nb-255): Nwi_2809, Putative pterin-4-alpha-carbinolamine dehydratase (Q3SNS9; by sequence model)
- Nitrosococcus oceani (strain ATCC 19707 / BCRC 17464 / JCM 30415 / NCIMB 11848 / C-107): Noc_2226, Putative pterin-4-alpha-carbinolamine dehydratase (Q3J910; by sequence model)
- Nitrosomonas europaea (strain ATCC 19718 / CIP 103999 / KCTC 2705 / NBRC 14298): NE0077, Putative pterin-4-alpha-carbinolamine dehydratase (Q82Y13; by sequence model)
- Nitrosomonas eutropha (strain DSM 101675 / C91 / Nm57): Neut_2288, Putative pterin-4-alpha-carbinolamine dehydratase (Q0ADS7; by sequence model)
- Nitrosospira multiformis (strain ATCC 25196 / NCIMB 11849 / C 71): Nmul_A0712, Putative pterin-4-alpha-carbinolamine dehydratase (Q2YB52; by sequence model)
- Nocardia farcinica (strain IFM 10152): NFA_47610, Putative pterin-4-alpha-carbinolamine dehydratase (Q5YQC8; by sequence model)
- Nostoc punctiforme (strain ATCC 29133 / PCC 73102): Npun_F4554, Putative pterin-4-alpha-carbinolamine dehydratase (B2IVV2; by sequence model)
- Nostoc sp. (strain PCC 7120 / SAG 25.82 / UTEX 2576): asr4549, Putative pterin-4-alpha-carbinolamine dehydratase (Q8YNL6; by sequence model)
